Reaction: L-aspartate:tRNA(Asp) ligase (AMP-forming)
KEGG reaction R05577

## Equation
tRNA(Asp) + L-Aspartate + ATP <=> L-Aspartyl-tRNA(Asp) + Diphosphate + AMP

## Compounds
- ATP (C00002, C10H16N5O13P3)
- Diphosphate (C00013, H4P2O7)
- AMP (C00020, C10H14N5O7P)
- L-Aspartate (C00049, C4H7NO4)
- tRNA(Asp) (C01638)
- L-Aspartyl-tRNA(Asp) (C02984, C14H22NO13PR2(C5H8O6PR)n)

## Substrate-product pairs
- tRNA(Asp) / L-Aspartyl-tRNA(Asp) (RC00055)
- L-Aspartate / L-Aspartyl-tRNA(Asp) (RC00523)

## Pathways
- Aminoacyl-tRNA biosynthesis (map00970)

## Enzymes
- aspartate---tRNA ligase (EC 6.1.1.12)
- aspartate---tRNAAsn ligase (EC 6.1.1.23)

## Orthologs
- aspartyl-tRNA synthetase (DARS2, aspS, K01876): human DARS1, DARS2; budding yeast MSD1; Arabidopsis AT4G33760; E. coli aspS
- nondiscriminating aspartyl-tRNA synthetase (aspC, aspS, K09759)
- aspartyl-tRNA synthetase (DARS1, K22503): human DARS1; budding yeast DPS1; Arabidopsis AT4G26870, AT4G31180
- ergosteryl-3beta-O-L-aspartate synthase (ERDS, K24278)

## Cross-references
- RHEA: 18352 19652
